Trithionate
KEGG compound C01861
Also called: (O3S.S.SO3)2-

[Properties]
- Formula: S3O6
- Exact mass: 191.8857
- Mol weight: 192.20

[Reactions]
- Trithionate + HO- + NAD+ + 2 H2O <=> 3 HSO3- + NADH + H+ (R00295, EC 1.8.1.22)
- Trithionate + H2O <=> Thiosulfate + Sulfate (R01930, EC 3.12.1.1)

[Pathways]
- Sulfur metabolism (map00920)
- Metabolic pathways (map01100)
- Microbial metabolism in diverse environments (map01120)

[Cross-references]
- PubChem: 4976
- ChEBI: 15987
- J-GLOBAL: J2.214.948B
